MNXR166243: reaction in the MetaNetX namespace

Reaction: reduced [NADPH--hemoprotein reductase] + ent-7alpha-hydroxykaur-16-en-19-oate + O2 = oxidized [NADPH--hemoprotein reductase] + gibberellin A12 aldehyde + 2 H2O
Not balanced or not checked.
Compounds:
- reduced [NADPH--hemoprotein reductase] (MNXM1090405; rheaG:11964)
- ent-7alpha-hydroxykaur-16-en-19-oate (MNXM731920; chebi:57298), C20H29O3, charge -1, SMILES C=C1C[C@]23C[C@H]1CC[C@H]2[C@]1(C)CCC[C@@](C)(C(=O)[O-])[C@H]1C[C@@H]3O
- O2 (MNXM735438; chebi:15379), O2, charge 0, SMILES O=O
- oxidized [NADPH--hemoprotein reductase] (MNXM1090406; rheaG:11965)
- gibberellin A12 aldehyde (MNXM525869; chebi:57432), C20H27O3, charge -1, SMILES C=C1C[C@]23C[C@H]1CC[C@H]2[C@]1(C)CCC[C@@](C)(C(=O)[O-])[C@H]1[C@@H]3C=O
- H2O (WATER; mnx:WATER), H2O, charge 0, SMILES [H]O[H]

The same reaction in each source database:
- Rhea 22904: ent-7alpha-hydroxykaur-16-en-19-oate + reduced [NADPH--hemoprotein reductase] + O2 = gibberellin A12 aldehyde + oxidized [NADPH--hemoprotein reductase] + 2 H2O + H(+)
